anguibactin biosynthesis

Organisms with evidence: Vibrio cholerae, Acinetobacter baumannii, Vibrio anguillarum serovar O1, Vibrio anguillarum serovar O2, Escherichia coli IHE3034, Pseudomonas aeruginosa, Pseudomonas entomophila L48
Source: MetaCyc
The source copy stores no step order; order and directions below are inferred from shared metabolites.

Identifier: PWY-7986
Pathway class: Siderophore and Metallophore Biosynthesis
Expected taxonomic range: Bacteria

Steps:
1. ATP + 2,3-dihydroxybenzoate + H+ => (2,3-dihydroxybenzoyl)adenylate + diphosphate (EC 2.7.7.58; DHBAMPLIG-RXN)
   enzyme: (2,3-dihydroxybenzoyl)adenylate synthase [Vibrio cholerae], encoded by vibE (VC_0772)
2. (2,3-dihydroxybenzoyl)adenylate + an aryl-carrier protein => a 2,3-dihydroxybenzoyl-[aryl-carrier protein] + AMP + H+ (RXN-19446)
   enzyme: 2,3-dihydroxybenzoate-[aryl-carrier protein] ligase [Acinetobacter baumannii], encoded by basE (A0A0D5YGP3)
   enzyme: 2,3-dihydroxybenzoate-[aryl-carrier protein] ligase [Vibrio anguillarum serovar O1], encoded by angE (Q6W4P8)
   enzyme: 2,3-dihydroxybenzoate-[aryl-carrier protein] ligase [Vibrio anguillarum serovar O2], encoded by vabE (Q5DK17)
   follows step 5
3. L-cysteine + ATP + H+ => (L-cysteinyl)adenylate + diphosphate (RXN-11115)
   enzyme: L-cysteine adenylase [Escherichia coli IHE3034], encoded by clbJ (Q0P7K0), clbK (Q0P7K1)
   enzyme: L-cysteine adenylase [Vibrio anguillarum serovar O1], encoded by angR (Q6W4T3)
   enzyme: L-cysteine adenylase [Pseudomonas aeruginosa], encoded by pchE (Q9RFM8)
4. (L-cysteinyl)adenylate + a holo-[L-cysteinyl-carrier protein] => an L-cysteinyl-[L-cysteinyl-carrier protein] + AMP + H+ (RXN-19463)
   enzyme: L-cysteine--[L-cysteinyl-carrier protein] ligase [Vibrio anguillarum serovar O1], encoded by angR (Q6W4T3)
   follows step 8
5. a 2,3-dihydroxybenzoyl-[aryl-carrier protein] + an L-cysteinyl-[L-cysteinyl-carrier protein] => a 2,3-dihydroxybenzoyl-L-cysteinyl-[L-cysteinyl-carrier protein] + an aryl-carrier protein + H+ (EC 2.3.1.-; RXN-19495)
   enzyme: 2,3-dihydroxybenzoyl-[aryl-carrier protein]:L-cysteinyl-[peptidyl-carrier protein] 2,3-dihydroxybenzoyltransferase [Vibrio anguillarum serovar O1], encoded by angN (Q6W4T0)
   follows step 2
6. a 2,3-dihydroxybenzoyl-L-cysteinyl-[L-cysteinyl-carrier protein] => a 2,3-dihydroxybenzoylthiazolinyl-[L-cysteinyl-carrier protein] + H2O (EC 3.13.1.-; RXN-19496)
   enzyme: 2,3-dihydroxybenzoyl-L-cysteine cyclase [Vibrio anguillarum serovar O1], encoded by angN (Q6W4T0)
7. histamine + oxygen + NADPH => N-hydroxyhistamine + NADP+ + H2O (EC 1.14.13.M66; RXN-19438)
   enzyme: histamine N-monooxygenase [Acinetobacter baumannii], encoded by basC (A0A0D5YG30)
   enzyme: histamine N-monooxygenase [Pseudomonas entomophila], encoded by pmsF (Q1IAL1); cofactors: FAD
   enzyme: histamine N-monooxygenase [Vibrio anguillarum serovar O1], encoded by angU (Q6W4T1)
8. N-hydroxyhistamine + a 2,3-dihydroxybenzoylthiazolinyl-[L-cysteinyl-carrier protein] => anguibactin + a holo-[L-cysteinyl-carrier protein] (RXN-19497)
   no enzyme is linked to this step in the database
   follows step 6

Genes (12): vibE, basE, angE, vabE, clbJ, angR, pchE, clbK, angN, basC, pmsF, angU
